MNXR115837: DIGLUCOACETYL-DOCOSANOATE-ACETYL-RXN.c

Reaction: acetyl-CoA + H(+) + 13-[O(2')-beta-D-glucopyranosyl-beta-D-glucopyranosyloxy]docosanoate O(6'')-acetate = CoA + 13-sophorosyloxydocosanoate 6',6''-diacetate
Mass and charge balanced.
Compounds:
- acetyl-CoA (MNXM1104266; chebi:57288), C23H34N7O17P3S, charge -4, SMILES CC(=O)SCCNC(=O)CCNC(=O)[C@H](O)C(C)(C)COP(=O)([O-])OP(=O)([O-])OC[C@H]1O[C@@H](N2C=NC3=C2N=CN=C3N)[C@H](O)[C@@H]1OP(=O)([O-])[O-]
- H(+) (MNXM1; mnx:PROTON), H, charge 1, SMILES [H+]
- 13-[O(2')-beta-D-glucopyranosyl-beta-D-glucopyranosyloxy]docosanoate O(6'')-acetate (MNXM6639; metacycM:DIGLUCOACETYL-DOCOSANOATE), C36H65O14, charge -1, SMILES CCCCCCCCCC(CCCCCCCCCCCC(=O)[O-])O[C@@H]1O[C@H](CO)[C@@H](O)[C@H](O)[C@H]1O[C@@H]1O[C@H](COC(C)=O)[C@@H](O)[C@H](O)[C@H]1O
- CoA (MNXM727276; chebi:57287), C21H32N7O16P3S, charge -4, SMILES CC(C)(COP(=O)([O-])OP(=O)([O-])OC[C@H]1O[C@@H](N2C=NC3=C2N=CN=C3N)[C@H](O)[C@@H]1OP(=O)([O-])[O-])[C@@H](O)C(=O)NCCC(=O)NCCS
- 13-sophorosyloxydocosanoate 6',6''-diacetate (MNXM9697; chebi:51078), C38H68O15, charge 0, SMILES CCCCCCCCCC(CCCCCCCCCCCC(=O)O)O[C@@H]1O[C@H](COC(C)=O)[C@@H](O)[C@H](O)[C@H]1O[C@@H]1O[C@H](COC(C)=O)[C@@H](O)[C@H](O)[C@H]1O
EC numbers: 2.3.1; 2.3.1.-

The same reaction in each source database:
- MetaCyc DIGLUCOACETYL-DOCOSANOATE-ACETYL-RXN: 13-[O(2')-beta-D-glucopyranosyl-beta-D-glucopyranosyloxy]docosanoate O(6'')-acetate + acetyl-CoA = 13-sophorosyloxydocosanoate 6',6''-diacetate + coenzyme A
- ModelSEED rxn19482 (DIGLUCOACETYL-DOCOSANOATE-ACETYL-RXN.c): Acetyl-CoA + 13-[O(2')-beta-D-glucopyranosyl-beta-D-glucopyranosyloxy]docosanoate O(6'')-acetate = CoA + 13-[O(2')-beta-D-glucopyranosyl-beta-D-glucopyranosyloxy]docosanoate O(6'),O(6'')-diacetate
